# yfiDE

Organism: Bacillus subtilis 168
Source: DBTBS 4.1

Genes
Genes Synonyms Direction Genome position Function COG ID
yfiD
+ 896923..897327

yfiD-BAC  
yfiE
+ 897345..898202

 

Operon evidence: Northern blotting (1.3kb)
Reference: Nguyen VD, et al. (2007), BSORF, Genbank D50543

Promoters

Binding factor Regulation Location Absolute position Binding seq.(cis-element) Experimental evidence
YvaP Negative -54:+14 897498..897566 AAAATGTAACAAAATTACTTGACGTAAACAAGTTATGTATATATACTAGCTTACATTAAGTAAGTGATA Chi BK, et al (2010): FT DB HM
YodB Negative -54:+14 897498..897566 AAAATGTAACAAAATTACTTGACGTAAACAAGTTATGTATATATACTAGCTTACATTAAGTAAGTGATA Chi BK, et al (2010): FT DB HM
SigA Promorter -50:+10 897502..897561 TGTAACAAAATTACTTGACGTAAACAAGTTATGTATATATACTAGCTTACATTAAGTAAG Chi BK, et al (2010): PE

Terminator

Terminator sequence Absolute position Position from stop codon Free energy [kcal/mol] Downstream of
TGCAATCCCCTTGCCGAAATAACGGCAGGGGGATTTTTTATTTTTGTC
     >>>>>>>>>>>      <<<<<<<<<<<
898874..898901
672..699
-24.0
yfiE
